Relations of Homo sapiens PRKG2 in Comparative Toxicogenomics Database, through Pathway Commons
Gene-to-gene relations here were derived automatically, often by joining two papers through a shared chemical. They need not mean that one gene acts on the other.

PRKG2 has its expression controlled by ALPK1 [PMID 27542954].
PRKG2 is affected by 7,9-dihydro-1H-purine-2,6,8(3H)-trione [PMID 27542954]; BKM120 [PMID 36139627]; CGP 52608 [PMID 28238834]; FR900359 [PMID 37730182]; Vanadium [PMID 19000753]; benzo[a]pyrene [PMID 27901495]; benzo[a]pyrene diol epoxide I [PMID 20382639]; bisphenol A [PMID 27685785, 32156529]; cisplatin [PMID 27392435]; crocidolite asbestos [PMID 25351596, 29279043]; lead(0) [PMID 28903495]; potassium dichromate [PMID 11678601]; silicon dioxide [PMID 25351596]; sodium arsenite [PMID 29301061, 34032870, 37682722]; sotorasib [PMID 36139627]; trametinib [PMID 36139627]; valproic acid [PMID 25979313].
PRKG2 is in a complex with RORA.